Caption: Epigenetic regulation in the high-salinity stress response. Salt stress induces the activation of high-salinity stress-responsive genes with changes in several histone modification marks. Treatment with low concentrations of salt prior to a second stress (priming) induces reduction of H3K27me3 in HKT, which controls Na+ partitioning. Priming-induced low H3K27me3 levels in HKT established long-term memory for rapid response to a second stress (top). Under salt stress, the expression of genes such as ABI1 and ABI2, which are associated with the abscisic acid (ABA) signaling pathway, is fine-tuned by epigenetic regulation mechanisms involving histone acetylation (bottom).
Paper: Chromatin changes in response to drought, salinity, heat, and cold stresses in plants. Jong-Myong Kim, et al. Front Plant Sci. 2015;6:114. PMC4345800, F2
Pathway figure: Epigenetic regulation in the high-salinity stress response
